ND4L, NADH dehydrogenase subunit 4L (Mus musculus)

Lipid-related gene in the LIPID MAPS Proteome Database (LMP000252). Gene ID 17720. UniProt Q9MD77.

Synonyms: -
Map Location: -
Catalytic Activity: NADH + ubiquinone + 5 H(+)(In) = NAD(+) + ubiquinol + 4 H(+)(Out).
Function: Core subunit of the mitochondrial membrane respiratory chain NADH dehydrogenase (Complex I) that is believed to belong to the minimal assembly required for catalysis. Complex I functions in the transfer of electrons from NADH to the respiratory chain. The immediate electron acceptor for the enzyme is believed to be ubiquinone.
Similarity: Belongs to the complex I subunit 4L family.
GO function: NADH dehydrogenase (ubiquinone) activity (IEA)
GO process: ATP synthesis coupled electron transport (IEA)
GO component: mitochondrion (IDA)
Domains: NADH-ubiquinone oxidoreductase chain 4L/K